Relations of Homo sapiens GIMAP7 in Comparative Toxicogenomics Database, through Pathway Commons
This database curates links between chemicals and genes. Its gene-to-gene pairs are inferred by rule, often only because both genes are linked to the same chemical, so the cited papers may not show a direct effect.

GIMAP7 is affected by Arsenic [PMID 25304211]; CGP 52608 [PMID 28238834]; Delta(9)-tetrahydrocannabinol [PMID 32103029]; aflatoxin B1 [PMID 22100608]; benzo[a]pyrene [PMID 27901495]; cobalt dichloride [PMID 19320972]; nickel atom [PMID 24768652]; phenobarbital [PMID 19084549]; valproic acid [PMID 29154799].
GIMAP7 is in a complex with RORA.